MIR210 (microRNA 210)
Signalling relations curated in SPIKE. Organism: Homo sapiens.

Downstream: MIR210 inhibits (-) MNT. Luciferase activity assay [Zhang 2009, PMID 19652553]
Downstream: MIR210 inhibits (-) CASP8AP2. Luciferase activity assay [Kim 2009, PMID 19721136]
Downstream: MIR210 inhibits (-) EFNA3 [Pulkkinen 2008, PMID 18539147] [Fasanaro 2008, PMID 18417479]
Downstream: MIR210 inhibits (-) NPTX1 [Pulkkinen 2008, PMID 18539147]